Methicillin
KEGG compound C07177

[Properties]
* Formula: C17H20N2O6S
* Exact mass: 380.1042
* Mol weight: 380.42

[Classification]
* Anatomical Therapeutic Chemical (ATC) classification > J ANTIINFECTIVES FOR SYSTEMIC USE > J01 ANTIBACTERIALS FOR SYSTEMIC USE > J01C BETA-LACTAM ANTIBACTERIALS, PENICILLINS > J01CF Beta-lactamase resistant penicillins > J01CF03 Meticillin
* Drug groups > Antibacterial > DG01779  beta-Lactamase resistant penicillin > DG02500  Methicillin

[Comment]
* ATC code: J01CF03
* Drug group: DG02500

[Cross-references]
* CAS: 61-32-5
* PubChem: 9386
* ChEBI: 6827
* PDB-CCD: MII[PDBj]
* NIKKAJI: J2.341H
